Text mining of the figure suggests these Homo sapiens genes: BDNF, PTEN, RHO

Caption: Summary of the role of signaling pathways in the mechanisms of glaucoma in retinal ganglion cells apoptosis, optical nerve protection and regeneration, and the LC damage and remodeling. TNF-α, tumor necrosis factor-alpha; IL, interleukin; ROS, reactive oxygen species; cyt-c, cytochrome c; caspase, cysteinyl aspartate-specific proteinase; LC, lamina cribrosa; ECM, extracellular matrix; IOP, intraocular pressure
Paper: The molecular mechanisms underlying retinal ganglion cell apoptosis and optic nerve regeneration in glaucoma (Review). Xiaotong Wang, et al. Int J Mol Med. 2025 Apr;55(4). PMC11878485, F1
Pathway figure: The role of signaling pathways in the mechanisms of glaucoma in retinal ganglion cells apoptosis, optical nerve protection and regeneration, and the LC damage and remodeling
